MNXR115475: infectious pancreatic necrosis birnavirus Vp4 peptidase

Reaction: an IPNV structural polyprotein pVP2-VP4-VP3 (MNXM19433) + H2O (WATER) = an IPNV capsid protein pVP2 (MNXM19434) + an IPNV capsid assembly protein VP3 (MNXM19435) + an IPNV protease VP4 (MNXM19436)
Not balanced or not checked.
Compounds:
- an IPNV structural polyprotein pVP2-VP4-VP3 (MNXM19433; metacycM:MONOMER-12955)
- H2O (WATER; mnx:WATER), H2O, charge 0, SMILES [H]O[H]
- an IPNV capsid protein pVP2 (MNXM19434; metacycM:MONOMER-12956)
- an IPNV capsid assembly protein VP3 (MNXM19435; metacycM:MONOMER-12957)
- an IPNV protease VP4 (MNXM19436; metacycM:MONOMER-12958)
EC numbers: 3.4.21.115 (infectious pancreatic necrosis birnavirus Vp4 peptidase)

The same reaction in each source database:
- MetaCyc 3.4.21.115-RXN: H2O + an IPNV structural polyprotein pVP2-VP4-VP3 => an IPNV protease VP4 + an IPNV capsid assembly protein VP3 + an IPNV capsid protein pVP2
- ModelSEED rxn46174: H2O + MONOMER-12955 = MONOMER-12956 + MONOMER-12957 + MONOMER-12958
